CHIT1: innate immunity interactions
Curated in InnateDB. Organism: Homo sapiens.

- ELANE interacts with CHIT1 (physical association). two hybrid, PMID 19506020